Molecular mechanisms of JA and other hormones’ crosstalk in Arabidopsis thaliana
Molecular Decoding of Phytohormone Crosstalk: JA-Mediated Key Regulatory Nodes and Signal Integration. Hui Gan, et al. Plants (Basel). 2025 Sep;14(17). PMC12430537, F1

Molecular mechanisms of JA and other hormones’ crosstalk in Arabidopsis thaliana. (A) Molecular mechanisms of jasmonic acid and ABA crosstalk. JAZ proteins and the MYC2 transcription factor are key nodes in crosstalk, regulating plant growth and development, defense processes, and responses to abiotic and biotic stresses. RD22: a drought-responsive gene; PDF1.2: a pathogen defense gene; VSP1: a herbivory defense gene; RAP2.6: a transcription factor involved in the wound healing process. (B) Molecular mechanisms of jasmonic acid and auxin crosstalk. JAZ proteins, MYC2, and ARF transcription factors are key nodes in crosstalk, regulating plant growth and development, particularly root development, as well as defense responses. PIF4: involved in light signaling and growth regulation; ASA1/YUCCA: genes related to auxin biosynthesis; GH3: a gene regulating jasmonate homeostasis; DAD1: a gene involved in jasmonate biosynthesis. (C) Molecular mechanisms of jasmonic acid and GA crosstalk. JAZ proteins and DELLA proteins are key nodes in crosstalk, regulating plant growth and development, particularly floral development, as well as defense responses. PIFs (phytochrome interacting factors): transcription factors that regulate hypocotyl elongation in plants; SOC1 (Suppressor of Overexpression of Constans 1): a regulator of flowering in plants; DAD1/LOX (lipoxygenase): genes involved in the biosynthesis of JA. (D) Molecular mechanisms of jasmonic acid and ethylene crosstalk. JAZ proteins, MYC2, and EIN3 transcription factors are central nodes in crosstalk, regulating plant growth and development, as well as defense responses. HLS1: a transcription factor involved in hook development; MED25: a key subunit involved in plant hormone signaling and the regulation of gene expression; BIG: a protein involved in hormone responses; ANAC019/055: NAC transcription factors that participate in plant stress and defense responses. (E) Molecular mechanisms of jasmonic acid and SA crosstalk. The MYC2 transcription factor and the NPR1 receptor are key nodes, primarily involved in regulating plant defense responses. ICS1: a gene related to the biosynthesis of SA; BSMT1: a gene encoding a key enzyme in SA metabolism; LHP1: a key member of the Polycomb histone complex, involved in the repression of gene expression; OZF1: a positive regulator in the SA signaling pathway. (F) Key regulatory nodes in Arabidopsis

Candidate Homo sapiens genes, from OCR of the figure and alias matching: ABI3, ICE1, DAD1, EBF1, NPR1
